Organism: Homo sapiens

Regulation collected from pathway and interaction resources:
1. Transcription factors without a cited paper, each regulates transcription of [this gene product]: STAT1 [KEGG, PAZAR, DoRothEA confidence A]

Intercellular roles and location: intracellular

Target: ZNF273
Identifier: Q14593
Protein name: Zinc finger protein 273